Protoheme biosynthesis in Salmonella typhimurium (strain LT2 / SGSC1412 / ATCC 700720)

Class: Porphyrin-containing compound metabolism

Sub-pathway: protoheme from protoporphyrin-IX
Step 1 of 1: Ferrochelatase, gene hemH (STM0489), UniProt P37408, EC 4.98.1.1
  heme b + 2 H(+) = protoporphyrin IX + Fe(2+) [RHEA:22584]
  Location: Cytoplasm
  Evidence for the pathway: by sequence model
